Schematic representation of Nrf2 and Keap1 protein domains
Keap1–Nrf2 pathway: A promising target towards lung cancer prevention and therapeutics. Ying-Hui Tong, et al. Chronic Dis Transl Med. 2015 Sep;1(3):175-186. PMC5643752, Fig. 1

Schematic representation of Nrf2 and Keap1 protein domains. (A) Nrf2 mainly contains seven conserved domains named the Neh domains. (B) The Keap1 protein mainly comprises five functional domains.

Possible Homo sapiens genes, matched automatically to the figure's text: KEAP1, MAF, CUL3
